# Nitrofurylacrylamide
KEGG compound C14306
Also called: Z-Furan

Properties:
  Formula: C7H6N2O4
  Exact mass: 182.0328
  Mol weight: 182.1335

Cross-references:
  CAS: 710-25-8
  PubChem: 17395306
  ChEBI: 34891
  NIKKAJI: J3.022H
